Formation of a pool of free 40S subunits
Signed pathway graph from Reactome. Organism: Homo sapiens.

- EIF1AX is released or formed from EIF1AX, 80S monosome
- 40S ribosomal complex is a complex of EIF1AX, 80S monosome
- 60S ribosomal complex is a complex of EIF1AX, 80S monosome
- 40S:eIF3:eIF1A is a complex of 40S ribosomal complex, eIF3 subunits complex, EIF1AX

Genes (1): EIF1AX